CDC34: innate immunity interactions
Curated in InnateDB. Organism: Homo sapiens.

CDC34 interacts with RAD21 (physical association). two hybrid, PMID 22145905; affinity chromatography technology, PMID 22145905
Complex of 3 interactors (ubiquitination reaction; FBXW11 as enzyme, IFNAR1 as enzyme target, CDC34 as enzyme). enzymatic study, PMID 14532120
Complex of 4 interactors (ubiquitination; CDC34 as enzyme, NFKBIA as enzyme target, BTRC as enzyme, UBA1 as enzyme). ubiquitination reaction, PMID 10437795
Complex of 4 interactors (ubiquitination; CDC34 as enzyme, RELA as enzyme target). ubiquitination reaction, PMID 10329681